TBPL1 (TBP-like 1)
Signalling relations curated in SPIKE. Organism: Homo sapiens.

- Interacts with: SLC35F6 (Y2H) [PMID 16169070]; WRN [PMID 12181313]; GTF2A2 (IP) [PMID 16189514, 17353931]; ABCF3 (IP) [PMID 16169070]; GTF2A1 (IP) [PMID 17353931]; RPL10 (IP) [PMID 16169070]; PRNP [PMID 18482256]; PLIN3 (IP) [PMID 16169070]; PMVK (Y2H) [PMID 17145710, 17353931]; SLX4 (IP) [PMID 19596236]; NDUFA6 (IP) [PMID 16169070]; PTCD3 (Y2H) [PMID 16169070, 17145710]; RAB35 (IP) [PMID 16169070]; IRAK4 (IP) [PMID 16169070]; BLM [PMID 12181313]; TERF2IP (IP) [PMID 19651898]